WWOX/HIF1A Axis Downregulation Alters Glucose Metabolism and Predispose to Metabolic Disorders
The WWOX/HIF1A Axis Downregulation Alters Glucose Metabolism and Predispose to Metabolic Disorders. Izabela Baryła, et al. Int J Mol Sci. 2022 Mar;23(6):3326. PMC8955937, F9

Effect of WWOX KO on mRNA and protein expression, and enzyme activity of genes involved in glucose transport and glycolysis pathway of 1BR.3.N fibroblast cell line in normoxia normoglycemia condition. Based on free images from Servier Medical Art; CC BY 3.0.

Possible Homo sapiens genes, matched automatically to the figure's text: HIF1A, HK2, LDHA, PDK1, CS
Possible Mus musculus genes, matched automatically to the figure's text: Hif1a, Hk2, Ldha, Pdk1, Cs
